Organism: Escherichia coli K-12 MG1655
Source: RegulonDB 14.5
Location: 3884336-3884852, forward strand
Promoter sequences: the transcription start is the capital letter

Genes in order:
1. rpmH (b3703): 50S ribosomal subunit protein L34
2. rnpA (b3704): RNase P protein component

Transcription units:
- rpmH, rnpA, from promoter rpmHp1, start -225 from rpmH, sequence atcgatctaataaagatccaggacgatccttgcgctttacccatcagcccgtataatcctCcacccggcgcgccatgctgg; repressed by ppGpp. Weak evidence, PMID 2415431, 6329723.
- rpmH, rnpA, from promoter rpmHp2, start -99 from rpmH, sequence gaaaagcgcggtaaataaggaaagagaattgactccggagtgtacaattattacaatccgGcctctttaatcacccatggc. Weak evidence, PMID 2415431, 6329723.
- rpmH, rnpA, from promoter rpmHp3, start -271 from rpmH, sequence cgccgcatattggaaaatttaatgaccatagacaaaaattggcttaatcgatctaataaaGatccaggacgatccttgcgc. Weak evidence, PMID 2415431, 6329723.

Operon: rpmH-rnpA
